One subsystem of iCHOv1, a genome-scale metabolic model of Cricetulus griseus: 1433 reactions and 225 genes (part 1 of 9).

1. 25-hydroxyvitamin D2 transport from cytoplasm
   25-Hydroxyvitamin D2 [cytosol] ⇌ 25-Hydroxyvitamin D2 [extracellular space]
   MetaNetX MNXR94737

2. 25-hydroxyvitamin D3 transport from cytoplasm
   25-Hydroxyvitamin D3 [cytosol] ⇌ 25-Hydroxyvitamin D3 [extracellular space]
   MetaNetX MNXR94739

3. N1-Methylnicotinamide transport
   1 Methylnicotinamide [cytosol] + ATP [cytosol] + H2O [cytosol] → 1 Methylnicotinamide [extracellular space] + ADP [cytosol] + H+ [cytosol] + Phosphate [cytosol]
   MetaNetX MNXR94710

4. Xenobiotic transport
   2,4 dihydroxy nitrophenol [extracellular space] ⇌ 2,4 dihydroxy nitrophenol [cytosol]
   MetaNetX MNXR94732

5. 24,25-Dihydroxyvitamin D2 transport from cytoplasm
   24R,25-Dihyoxyvitamin D2 [cytosol] → 24R,25-Dihyoxyvitamin D2 [extracellular space]
   MetaNetX MNXR94733

6. 24,25-Dihydroxyvitamin D3 transport from cytoplasm
   24R,25-Dihydroxyvitamin D3 [cytosol] → 24R,25-Dihydroxyvitamin D3 [extracellular space]
   MetaNetX MNXR94734

7. 2-methylcitrate transport via diffusion
   2-Methylcitrate [cytosol] ⇌ 2-Methylcitrate [extracellular space]
   MetaNetX MNXR94811

8. 3,4-Dihydroxyphenylethyleneglycol transport (diffusion)
   3,4-Dihydroxyphenylethyleneglycol [cytosol] ⇌ 3,4-Dihydroxyphenylethyleneglycol [extracellular space]
   MetaNetX MNXR94834

9. 3,4-Dihydroxy-L-phenylalanine transport
   3,4-Dihydroxy-L-phenylalanine [extracellular space] ⇌ 3,4-Dihydroxy-L-phenylalanine [cytosol]
   Genes: Slc16a10
   MetaNetX MNXR94838

10. Xenobiotic transport
   4hdebrisoquine c [extracellular space] ⇌ 4hdebrisoquine c [cytosol]
   MetaNetX MNXR95014

11. Transport of 4-methyl-2-oxopentanoate
   4-Methyl-2-oxopentanoate [extracellular space] ⇌ 4-Methyl-2-oxopentanoate [cytosol]
   MetaNetX MNXR95035

12. 4-methylpentanal transport
   4-Methylpentanal [cytosol] ⇌ 4-Methylpentanal [extracellular space]
   MetaNetX MNXR95036

13. Xenobiotic transport
   4mtolbutamide c [extracellular space] ⇌ 4mtolbutamide c [cytosol]
   MetaNetX MNXR95037

14. Xenobiotic transport
   4-Nitrophenyl sulfate [extracellular space] ⇌ 4-Nitrophenyl sulfate [cytosol]
   MetaNetX MNXR95041

15. Xenobiotic transport
   4-Nitrophenol [extracellular space] ⇌ 4-Nitrophenol [cytosol]
   MetaNetX MNXR95043

16. 4-Pyridoxal secretion
   4-Pyridoxate [cytosol] + ATP [cytosol] + H2O [cytosol] → 4-Pyridoxate [extracellular space] + ADP [cytosol] + H+ [cytosol] + Phosphate [cytosol]
   MetaNetX MNXR95053

17. Glucuronidated compound transport
   5alpha-Dihydrotestosterone glucuronide [cytosol] + ATP [cytosol] + H2O [cytosol] → 5alpha-Dihydrotestosterone glucuronide [extracellular space] + ADP [cytosol] + H+ [cytosol] + Phosphate [cytosol]
   Genes: Abcc1
   MetaNetX MNXR95056

18. L arabinitol transport via passive diffusion
   L Arabinitol [cytosol] → L Arabinitol [extracellular space]
   MetaNetX MNXR95190

19. Transport of 3-(4-hydroxyphenyl)pyruvate
   3-(4-Hydroxyphenyl)pyruvate [extracellular space] ⇌ 3-(4-Hydroxyphenyl)pyruvate [cytosol]
   MetaNetX MNXR94846

20. Sulfonated testosterone transport
   5alpha-Dihydrotestosterone sulfate [cytosol] ⇌ 5alpha-Dihydrotestosterone sulfate [extracellular space]
   MetaNetX MNXR95059

21. 5 alpha dihydrotesterone transport
   5alpha-Dihydrotestosterone [extracellular space] ⇌ 5alpha-Dihydrotestosterone [cytosol]
   MetaNetX MNXR95060

22. Xenobiotic transport
   5homeprazole c [extracellular space] ⇌ 5homeprazole c [cytosol]
   MetaNetX MNXR95079

23. 5-hydroxy-L-tryptophan secretion via secretory vesicle (ATP driven)
   3 5-Hydroxy-L-tryptophan [cytosol] + 2 ATP [cytosol] + 2 H2O [cytosol] → 3 5-Hydroxy-L-tryptophan [extracellular space] + 2 ADP [cytosol] + 2 H+ [cytosol] + 2 Phosphate [cytosol]
   Genes: Slc18a2 or Slc18a1
   MetaNetX MNXR95084

24. 3-amino-isobutyrate transport
   L-3-Amino-isobutanoate [cytosol] → L-3-Amino-isobutanoate [extracellular space]
   MetaNetX MNXR94853

25. Transport of 5-S-methyl-5-thioadenosine
   5-Methylthioadenosine [extracellular space] ⇌ 5-Methylthioadenosine [cytosol]
   MetaNetX MNXR95087

26. 5-Methyltetrahydrofolate transport via receptor binding and protolysis
   5-Methyltetrahydrofolate [extracellular space] ⇌ 5-Methyltetrahydrofolate [cytosol]
   Genes: Folr1
   MetaNetX MNXR95088

27. 5-methyltetrahydrofolate transport via anion exchange
   5-Methyltetrahydrofolate [extracellular space] + Hydroxide ion [cytosol] ⇌ 5-Methyltetrahydrofolate [cytosol] + Hydroxide ion [extracellular space]
   Genes: Slc19a1
   MetaNetX MNXR95088

28. 5-formyltetrahydrofolate transport via anion exchange
   5-Formyltetrahydrofolate [extracellular space] + Hydroxide ion [cytosol] ⇌ 5-Formyltetrahydrofolate [cytosol] + Hydroxide ion [extracellular space]
   Genes: Slc19a1
   MetaNetX MNXR95074

29. Folate transport via anion exchange
   Folate [extracellular space] + Hydroxide ion [cytosol] ⇌ Folate [cytosol] + Hydroxide ion [extracellular space]
   Genes: Slc19a1
   MetaNetX MNXR105408

30. Tetrahydrofolate transport via anion exchange
   Hydroxide ion [cytosol] + 5,6,7,8-Tetrahydrofolate [extracellular space] ⇌ Hydroxide ion [extracellular space] + 5,6,7,8-Tetrahydrofolate [cytosol]
   Genes: Slc19a1
   MetaNetX MNXR104812

31. Thiamine monophosphate transport in via anion antiport
   Hydroxide ion [cytosol] + Thiamin monophosphate [extracellular space] ⇌ Hydroxide ion [extracellular space] + Thiamin monophosphate [cytosol]
   Genes: Slc19a2 or LOC100757463
   MetaNetX MNXR143079

32. Thiamine triphosphate transport in via anion antiport
   3 Hydroxide ion [extracellular space] + Thiamin triphosphate [cytosol] → 3 Hydroxide ion [cytosol] + Thiamin triphosphate [extracellular space]
   Genes: Slc19a2 or LOC100757463
   MetaNetX MNXR143080

33. Chloride transport via hydroxide countertransport (2:1)
   2 Chloride [extracellular space] + Hydroxide ion [cytosol] → 2 Chloride [cytosol] + Hydroxide ion [extracellular space]
   Genes: Slc26a6
   MetaNetX MNXR96768

34. Bicarbonate transport (Cl-/HCO3- exchange)
   Chloride [cytosol] + Bicarbonate [extracellular space] ⇌ Chloride [extracellular space] + Bicarbonate [cytosol]
   Genes: Slc4a2 or Slc4a9 or Slc4a1 or Slc4a3
   MetaNetX MNXR100574

35. Chloride transport via formate countertransport
   Chloride [extracellular space] + 2 Formate [cytosol] → Chloride [cytosol] + 2 Formate [extracellular space]
   Genes: Slc26a5 or Slc26a6
   MetaNetX MNXR96761

36. K+-Cl- cotransporter (NH4+)
   Chloride [extracellular space] + Ammonium [extracellular space] ⇌ Chloride [cytosol] + Ammonium [cytosol]
   Genes: Slc12a4 or Slc12a7 or Slc12a6 or Slc12a5
   MetaNetX MNXR100929

37. K+-Cl- cotransport
   Chloride [extracellular space] + Potassium [extracellular space] ⇌ Chloride [cytosol] + Potassium [cytosol]
   Genes: Slc12a4 or Slc12a7 or Slc12a6 or Slc12a5
   MetaNetX MNXR100930

38. GLYt7 LPAREN 211 RPAREN r
   Chloride [extracellular space] + Glycine [extracellular space] + 2 Sodium [extracellular space] ⇌ Chloride [cytosol] + Glycine [cytosol] + 2 Sodium [cytosol]
   Genes: Slc6a9
   MetaNetX MNXR100369

39. GLYt7 LPAREN 311 RPAREN r
   Chloride [extracellular space] + Glycine [extracellular space] + 3 Sodium [extracellular space] ⇌ Chloride [cytosol] + Glycine [cytosol] + 3 Sodium [cytosol]
   Genes: Slc6a5
   MetaNetX MNXR100370

40. Bicarbonate transport (HCl/NaHCO3 exchange) (2 HCO3)
   Chloride [cytosol] + H+ [cytosol] + 2 Bicarbonate [extracellular space] + Sodium [extracellular space] ⇌ Chloride [extracellular space] + H+ [extracellular space] + 2 Bicarbonate [cytosol] + Sodium [cytosol]
   MetaNetX MNXR101905

41. Chloride transport via formate countertransport (2:1)
   2 Chloride [extracellular space] + Formate [cytosol] → 2 Chloride [cytosol] + Formate [extracellular space]
   Genes: Slc26a6
   MetaNetX MNXR96762

42. Bicarbonate transport (HCl/NaHCO3 exchange)
   Chloride [cytosol] + H+ [cytosol] + Bicarbonate [extracellular space] + Sodium [extracellular space] ⇌ Chloride [extracellular space] + H+ [extracellular space] + Bicarbonate [cytosol] + Sodium [cytosol]
   Genes: Slc4a8 or Slc4a10
   MetaNetX MNXR101904

43. Chloride transport via bicarbonate countertransport (2:1)
   2 Chloride [extracellular space] + Bicarbonate [cytosol] → 2 Chloride [cytosol] + Bicarbonate [extracellular space]
   Genes: Slc26a3
   MetaNetX MNXR96763

44. Na+-K+-Cl- cotransport (NH4+)
   2 Chloride [extracellular space] + Sodium [extracellular space] + Ammonium [extracellular space] ⇌ 2 Chloride [cytosol] + Sodium [cytosol] + Ammonium [cytosol]
   Genes: Slc12a1 or Slc12a2
   MetaNetX MNXR101967

45. Na+-K+-Cl- cotransport
   2 Chloride [extracellular space] + Potassium [extracellular space] + Sodium [extracellular space] ⇌ 2 Chloride [cytosol] + Potassium [cytosol] + Sodium [cytosol]
   Genes: Slc12a1 or Slc12a2
   MetaNetX MNXR101968

46. Sulfate transport via chloride countertransport (2:2)
   2 Chloride [cytosol] + Sulfate [extracellular space] → 2 Chloride [extracellular space] + Sulfate [cytosol]
   Genes: Slc26a1 or Slc26a2 or Slc26a7 or Slc26a8 or Slc26a9 or Slc26a11
   MetaNetX MNXR104461

47. Chloride transport via bicarbonate countertransport
   Chloride [extracellular space] + 2 Bicarbonate [cytosol] → Chloride [cytosol] + 2 Bicarbonate [extracellular space]
   Genes: Slc26a6
   MetaNetX MNXR96764

48. Sulfate transport via chloride countertransport (2:1)
   Chloride [cytosol] + 2 Sulfate [extracellular space] → Chloride [extracellular space] + 2 Sulfate [cytosol]
   Genes: Slc26a6
   MetaNetX MNXR104462

49. Chloride transport via iodide countertransport
   Chloride [extracellular space] + 2 I c [cytosol] → Chloride [cytosol] + 2 I c [extracellular space]
   Genes: Slc26a4
   MetaNetX MNXR138177

50. Major Facilitator(MFS) TCDB:2.A.1.14.6
   Chloride [extracellular space] ⇌ Chloride [cytosol]
   Rhea 29823, 29824; MetaNetX MNXR96797

51. Iodide uniport
   I c [extracellular space] ⇌ I c [cytosol]
   Genes: Slc5a8
   MetaNetX MNXR124437

52. Na+ / iodide cotransport
   I c [extracellular space] + 2 Sodium [extracellular space] ⇌ I c [cytosol] + 2 Sodium [cytosol]
   Genes: Slc5a5
   MetaNetX MNXR124830

53. Chloride transport via oxalate countertransport (2:1)
   2 Chloride [extracellular space] + Oxalate [cytosol] → 2 Chloride [cytosol] + Oxalate [extracellular space]
   Genes: Slc26a6
   MetaNetX MNXR96769

54. Oxalate transport via bicarbonate countertransport
   2 Bicarbonate [cytosol] + Oxalate [extracellular space] → 2 Bicarbonate [extracellular space] + Oxalate [cytosol]
   Genes: Slc26a1 or Slc26a3 or Slc26a6 or Slc26a7
   MetaNetX MNXR102235

55. Bicarbonate transport (Na/HCO3 1:2 cotransport)
   2 Bicarbonate [extracellular space] + Sodium [extracellular space] ⇌ 2 Bicarbonate [cytosol] + Sodium [cytosol]
   Genes: LOC100763623 or Slc4a5
   MetaNetX MNXR94798

56. Bicarbonate transport (Na/HCO3 1:3 cotransport)
   3 Bicarbonate [extracellular space] + Sodium [extracellular space] ⇌ 3 Bicarbonate [cytosol] + Sodium [cytosol]
   Genes: LOC100763623
   MetaNetX MNXR94894

57. Bilirubin beta-diglucuronide transport via bicarbonate countertransport
   Bilirubin beta-diglucuronide [extracellular space] + Bicarbonate [cytosol] ⇌ Bilirubin beta-diglucuronide [cytosol] + Bicarbonate [extracellular space]
   Genes: Slco1b3
   MetaNetX MNXR96251

58. Bilirubin beta-diglucuronide transport MDR
   ATP [cytosol] + Bilirubin beta-diglucuronide [cytosol] + H2O [cytosol] → ADP [cytosol] + Bilirubin beta-diglucuronide [extracellular space] + H+ [cytosol] + Phosphate [cytosol]
   Genes: Abcc2 or Abcc1
   MetaNetX MNXR96252

59. Resistance-Nodulation-Cell Division (RND) TCDB:2.A.60.1.5
   Bilirubin beta-diglucuronide [extracellular space] + Reduced glutathione [cytosol] + Bicarbonate [cytosol] ⇌ Bilirubin beta-diglucuronide [cytosol] + Reduced glutathione [extracellular space] + Bicarbonate [extracellular space]
   MetaNetX MNXR106096

60. Resistance-Nodulation-Cell Division (RND) TCDB:2.A.60.1.5
   Glutathionyl-leuc4 [cytosol] + Bilirubin beta-diglucuronide [extracellular space] + Bicarbonate [cytosol] ⇌ Glutathionyl-leuc4 [extracellular space] + Bilirubin beta-diglucuronide [cytosol] + Bicarbonate [extracellular space]
   MetaNetX MNXR106127

61. Resistance-Nodulation-Cell Division (RND) TCDB:2.A.60.1.14
   Chenodeoxycholate [extracellular space] + Glutathionyl-leuc4 [cytosol] + Bicarbonate [cytosol] ⇌ Chenodeoxycholate [cytosol] + Glutathionyl-leuc4 [extracellular space] + Bicarbonate [extracellular space]
   MetaNetX MNXR106054

62. ATP-binding Cassette (ABC) TCDB:3.A.1.208.2
   Chenodeoxycholate [cytosol] + ATP [cytosol] + H2O [cytosol] → Chenodeoxycholate [extracellular space] + ADP [cytosol] + H+ [cytosol] + Phosphate [cytosol]
   MetaNetX MNXR105414

63. Glycoside-Pentoside-Hexuronide (GPH):Cation Symporter TCDB:2.A.28.1.1
   Chenodeoxycholate [extracellular space] + 2 Sodium [extracellular space] → Chenodeoxycholate [cytosol] + 2 Sodium [cytosol]
   MetaNetX MNXR105478

64. Resistance-Nodulation-Cell Division (RND) TCDB:2.A.60.1.14
   Chenodeoxycholate [extracellular space] + S-glutathionyl-2-4-dinitrobenzene [cytosol] + Bicarbonate [cytosol] ⇌ Chenodeoxycholate [cytosol] + S-glutathionyl-2-4-dinitrobenzene [extracellular space] + Bicarbonate [extracellular space]
   MetaNetX MNXR106055

65. Resistance-Nodulation-Cell Division (RND) TCDB:2.A.60.1.14
   Chenodeoxycholate [extracellular space] + S-glutathionyl-ethacrynic-acid [cytosol] + Bicarbonate [cytosol] ⇌ Chenodeoxycholate [cytosol] + S-glutathionyl-ethacrynic-acid [extracellular space] + Bicarbonate [extracellular space]
   MetaNetX MNXR106056

66. Resistance-Nodulation-Cell Division (RND) TCDB:2.A.60.1.14
   S-glutathionyl-ethacrynic-acid [cytosol] + Glycocholate [extracellular space] + Bicarbonate [cytosol] ⇌ S-glutathionyl-ethacrynic-acid [extracellular space] + Glycocholate [cytosol] + Bicarbonate [extracellular space]
   MetaNetX MNXR106053

67. Resistance-Nodulation-Cell Division (RND) TCDB:2.A.60.1.14
   S-glutathionyl-ethacrynic-acid [cytosol] + Bicarbonate [cytosol] + Taurocholic acid [extracellular space] ⇌ S-glutathionyl-ethacrynic-acid [extracellular space] + Bicarbonate [extracellular space] + Taurocholic acid [cytosol]
   MetaNetX MNXR106059

68. Resistance-Nodulation-Cell Division (RND) TCDB:2.A.60.1.14
   S-glutathionyl-ethacrynic-acid [cytosol] + Bicarbonate [cytosol] + Taurochenodeoxycholate [extracellular space] ⇌ S-glutathionyl-ethacrynic-acid [extracellular space] + Bicarbonate [extracellular space] + Taurochenodeoxycholate [cytosol]
   MetaNetX MNXR106062

69. Resistance-Nodulation-Cell Division (RND) TCDB:2.A.60.1.14
   Lithocholate [extracellular space] + S-glutathionyl-ethacrynic-acid [cytosol] + Bicarbonate [cytosol] ⇌ Lithocholate [cytosol] + S-glutathionyl-ethacrynic-acid [extracellular space] + Bicarbonate [extracellular space]
   MetaNetX MNXR106065

70. Resistance-Nodulation-Cell Division (RND) TCDB:2.A.60.1.14
   Lithocholate [extracellular space] + Glutathionyl-leuc4 [cytosol] + Bicarbonate [cytosol] ⇌ Lithocholate [cytosol] + Glutathionyl-leuc4 [extracellular space] + Bicarbonate [extracellular space]
   MetaNetX MNXR106063

71. Resistance-Nodulation-Cell Division (RND) TCDB:2.A.60.1.14
   Lithocholate [extracellular space] + S-glutathionyl-2-4-dinitrobenzene [cytosol] + Bicarbonate [cytosol] ⇌ Lithocholate [cytosol] + S-glutathionyl-2-4-dinitrobenzene [extracellular space] + Bicarbonate [extracellular space]
   MetaNetX MNXR106064

72. Resistance-Nodulation-Cell Division (RND) TCDB:2.A.60.1.14
   Lithocholate [extracellular space] + Reduced glutathione [cytosol] + Bicarbonate [cytosol] ⇌ Lithocholate [cytosol] + Reduced glutathione [extracellular space] + Bicarbonate [extracellular space]
   MetaNetX MNXR106040

73. Resistance-Nodulation-Cell Division (RND) TCDB:2.A.60.1.14
   Cholate c [extracellular space] + Reduced glutathione [cytosol] + Bicarbonate [cytosol] ⇌ Cholate c [cytosol] + Reduced glutathione [extracellular space] + Bicarbonate [extracellular space]
   MetaNetX MNXR106036

74. Cholate transport via bicarbonate countertransport
   Cholate c [extracellular space] + Bicarbonate [cytosol] ⇌ Cholate c [cytosol] + Bicarbonate [extracellular space]
   Genes: LOC100771487 or Slco1b3 or LOC100771780
   MetaNetX MNXR96694

75. ABC bile acid transporter
   ATP [cytosol] + Cholate c [cytosol] + H2O [cytosol] → ADP [cytosol] + Cholate c [extracellular space] + H+ [cytosol] + Phosphate [cytosol]
   Genes: Abcc3 or Abcb11
   Rhea 50050, 50051; MetaNetX MNXR96696

76. Cholate transport via sodium cotransport
   Cholate c [extracellular space] + 2 Sodium [extracellular space] → Cholate c [cytosol] + 2 Sodium [cytosol]
   Genes: Slc10a1 or Slc10a2
   MetaNetX MNXR96695

77. Resistance-Nodulation-Cell Division (RND) TCDB:2.A.60.1.14
   Glutathionyl-leuc4 [cytosol] + Cholate c [extracellular space] + Bicarbonate [cytosol] ⇌ Glutathionyl-leuc4 [extracellular space] + Cholate c [cytosol] + Bicarbonate [extracellular space]
   MetaNetX MNXR106048

78. Resistance-Nodulation-Cell Division (RND) TCDB:2.A.60.1.14
   Glutathionyl-leuc4 [cytosol] + Bicarbonate [cytosol] + Taurocholic acid [extracellular space] ⇌ Glutathionyl-leuc4 [extracellular space] + Bicarbonate [extracellular space] + Taurocholic acid [cytosol]
   MetaNetX MNXR106057

79. Resistance-Nodulation-Cell Division (RND) TCDB:2.A.60.1.14
   Glutathionyl-leuc4 [cytosol] + Bicarbonate [cytosol] + Taurochenodeoxycholate [extracellular space] ⇌ Glutathionyl-leuc4 [extracellular space] + Bicarbonate [extracellular space] + Taurochenodeoxycholate [cytosol]
   MetaNetX MNXR106060

80. Resistance-Nodulation-Cell Division (RND) TCDB:2.A.60.1.14
   Taurolithocholate [extracellular space] + Glutathionyl-leuc4 [cytosol] + Bicarbonate [cytosol] ⇌ Taurolithocholate [cytosol] + Glutathionyl-leuc4 [extracellular space] + Bicarbonate [extracellular space]
   MetaNetX MNXR106066

81. Resistance-Nodulation-Cell Division (RND) TCDB:2.A.60.1.14
   Taurolithocholate [extracellular space] + S-glutathionyl-2-4-dinitrobenzene [cytosol] + Bicarbonate [cytosol] ⇌ Taurolithocholate [cytosol] + S-glutathionyl-2-4-dinitrobenzene [extracellular space] + Bicarbonate [extracellular space]
   MetaNetX MNXR106067

82. Resistance-Nodulation-Cell Division (RND) TCDB:2.A.60.1.14
   Taurolithocholate [extracellular space] + S-glutathionyl-ethacrynic-acid [cytosol] + Bicarbonate [cytosol] ⇌ Taurolithocholate [cytosol] + S-glutathionyl-ethacrynic-acid [extracellular space] + Bicarbonate [extracellular space]
   MetaNetX MNXR106068

83. Resistance-Nodulation-Cell Division (RND) TCDB:2.A.60.1.14
   Taurolithocholate [extracellular space] + Reduced glutathione [cytosol] + Bicarbonate [cytosol] ⇌ Taurolithocholate [cytosol] + Reduced glutathione [extracellular space] + Bicarbonate [extracellular space]
   MetaNetX MNXR106041

84. Resistance-Nodulation-Cell Division (RND) TCDB:2.A.60.1.14
   Glycocholate [extracellular space] + Reduced glutathione [cytosol] + Bicarbonate [cytosol] ⇌ Glycocholate [cytosol] + Reduced glutathione [extracellular space] + Bicarbonate [extracellular space]
   MetaNetX MNXR106037

85. Glycocholate transport via bicarbonate countertransport
   Glycocholate [extracellular space] + Bicarbonate [cytosol] ⇌ Glycocholate [cytosol] + Bicarbonate [extracellular space]
   Genes: LOC100771487 or Slco1b3 or LOC100771780
   MetaNetX MNXR100070

86. ABC bile acid transporter
   ATP [cytosol] + Glycocholate [cytosol] + H2O [cytosol] → ADP [cytosol] + Glycocholate [extracellular space] + H+ [cytosol] + Phosphate [cytosol]
   Genes: Abcc3 or Abcb11
   MetaNetX MNXR100072

87. Glycocholate transport via sodium cotransport
   Glycocholate [extracellular space] + 2 Sodium [extracellular space] → Glycocholate [cytosol] + 2 Sodium [cytosol]
   Genes: Slc10a1 or Slc10a2
   MetaNetX MNXR100071

88. Bile acid intracellular transport
   Glycocholate [extracellular space] ⇌ Glycocholate [cytosol]
   MetaNetX MNXR100073

89. Na(+)/bile acid cotransporter Active transport
   Lepidimoide [extracellular space] + Glycocholate [extracellular space] ⇌ Lepidimoide [cytosol] + Glycocholate [cytosol]
   MetaNetX MNXR105413

90. Active transport
   Lepidimoide [extracellular space] + Chenodeoxyglycocholate [extracellular space] ⇌ Lepidimoide [cytosol] + Chenodeoxyglycocholate [cytosol]
   MetaNetX MNXR105430

91. Bile acid intracellular transport
   Chenodeoxyglycocholate [extracellular space] ⇌ Chenodeoxyglycocholate [cytosol]
   MetaNetX MNXR97264

92. ATP-binding Cassette (ABC) TCDB:3.A.1.201.2
   ATP [cytosol] + Chenodeoxyglycocholate [cytosol] + H2O [cytosol] → ADP [cytosol] + Chenodeoxyglycocholate [extracellular space] + H+ [cytosol] + Phosphate [cytosol]
   MetaNetX MNXR105429

93. Glycoside-Pentoside-Hexuronide (GPH):Cation Symporter TCDB:2.A.28.1.1
   Chenodeoxyglycocholate [extracellular space] + 2 Sodium [extracellular space] → Chenodeoxyglycocholate [cytosol] + 2 Sodium [cytosol]
   MetaNetX MNXR105480

94. Resistance-Nodulation-Cell Division (RND) TCDB:2.A.60.1.14
   S-glutathionyl-2-4-dinitrobenzene [cytosol] + Glycocholate [extracellular space] + Bicarbonate [cytosol] ⇌ S-glutathionyl-2-4-dinitrobenzene [extracellular space] + Glycocholate [cytosol] + Bicarbonate [extracellular space]
   MetaNetX MNXR106052

95. Resistance-Nodulation-Cell Division (RND) TCDB:2.A.60.1.14
   S-glutathionyl-2-4-dinitrobenzene [cytosol] + Bicarbonate [cytosol] + Taurocholic acid [extracellular space] ⇌ S-glutathionyl-2-4-dinitrobenzene [extracellular space] + Bicarbonate [extracellular space] + Taurocholic acid [cytosol]
   MetaNetX MNXR106058

96. Resistance-Nodulation-Cell Division (RND) TCDB:2.A.60.1.14
   S-glutathionyl-2-4-dinitrobenzene [cytosol] + Bicarbonate [cytosol] + Taurochenodeoxycholate [extracellular space] ⇌ S-glutathionyl-2-4-dinitrobenzene [extracellular space] + Bicarbonate [extracellular space] + Taurochenodeoxycholate [cytosol]
   MetaNetX MNXR106061

97. Resistance-Nodulation-Cell Division (RND) TCDB:2.A.60.1.14
   Glycolithocholate [extracellular space] + S-glutathionyl-2-4-dinitrobenzene [cytosol] + Bicarbonate [cytosol] ⇌ Glycolithocholate [cytosol] + S-glutathionyl-2-4-dinitrobenzene [extracellular space] + Bicarbonate [extracellular space]
   MetaNetX MNXR106070

98. Resistance-Nodulation-Cell Division (RND) TCDB:2.A.60.1.14
   Glycolithocholate [extracellular space] + Glutathionyl-leuc4 [cytosol] + Bicarbonate [cytosol] ⇌ Glycolithocholate [cytosol] + Glutathionyl-leuc4 [extracellular space] + Bicarbonate [extracellular space]
   MetaNetX MNXR106069

99. Resistance-Nodulation-Cell Division (RND) TCDB:2.A.60.1.14
   Glycolithocholate [extracellular space] + S-glutathionyl-ethacrynic-acid [cytosol] + Bicarbonate [cytosol] ⇌ Glycolithocholate [cytosol] + S-glutathionyl-ethacrynic-acid [extracellular space] + Bicarbonate [extracellular space]
   MetaNetX MNXR106071

100. Resistance-Nodulation-Cell Division (RND) TCDB:2.A.60.1.14
   Glycolithocholate [extracellular space] + Reduced glutathione [cytosol] + Bicarbonate [cytosol] ⇌ Glycolithocholate [cytosol] + Reduced glutathione [extracellular space] + Bicarbonate [extracellular space]
   MetaNetX MNXR106042

101. Resistance-Nodulation-Cell Division (RND) TCDB:2.A.60.1.14
   Reduced glutathione [cytosol] + Bicarbonate [cytosol] + Taurocholic acid [extracellular space] ⇌ Reduced glutathione [extracellular space] + Bicarbonate [extracellular space] + Taurocholic acid [cytosol]
   MetaNetX MNXR106038

102. Resistance-Nodulation-Cell Division (RND) TCDB:2.A.60.1.14
   Reduced glutathione [cytosol] + Bicarbonate [cytosol] + Taurochenodeoxycholate [extracellular space] ⇌ Reduced glutathione [extracellular space] + Bicarbonate [extracellular space] + Taurochenodeoxycholate [cytosol]
   MetaNetX MNXR106039

103. Resistance-Nodulation-Cell Division (RND) TCDB:2.A.60.1.14
   Bilirubin cytosol [extracellular space] + Reduced glutathione [cytosol] + Bicarbonate [cytosol] ⇌ Bilirubin cytosol [cytosol] + Reduced glutathione [extracellular space] + Bicarbonate [extracellular space]
   MetaNetX MNXR106090

104. Bilirubin transport via bicarbonate countertransport
   Bilirubin cytosol [extracellular space] + Bicarbonate [cytosol] ⇌ Bilirubin cytosol [cytosol] + Bicarbonate [extracellular space]
   Genes: Slco1b3
   MetaNetX MNXR96261

105. Resistance-Nodulation-Cell Division (RND) TCDB:2.A.60.1.14
   Glutathionyl-leuc4 [cytosol] + Bilirubin cytosol [extracellular space] + Bicarbonate [cytosol] ⇌ Glutathionyl-leuc4 [extracellular space] + Bilirubin cytosol [cytosol] + Bicarbonate [extracellular space]
   MetaNetX MNXR106100

106. Resistance-Nodulation-Cell Division (RND) TCDB:2.A.60.1.14
   Ursodeoxycholate [extracellular space] + Glutathionyl-leuc4 [cytosol] + Bicarbonate [cytosol] ⇌ Ursodeoxycholate [cytosol] + Glutathionyl-leuc4 [extracellular space] + Bicarbonate [extracellular space]
   MetaNetX MNXR106072

107. Resistance-Nodulation-Cell Division (RND) TCDB:2.A.60.1.14
   Ursodeoxycholate [extracellular space] + S-glutathionyl-2-4-dinitrobenzene [cytosol] + Bicarbonate [cytosol] ⇌ Ursodeoxycholate [cytosol] + S-glutathionyl-2-4-dinitrobenzene [extracellular space] + Bicarbonate [extracellular space]
   MetaNetX MNXR106073

108. Resistance-Nodulation-Cell Division (RND) TCDB:2.A.60.1.14
   Ursodeoxycholate [extracellular space] + S-glutathionyl-ethacrynic-acid [cytosol] + Bicarbonate [cytosol] ⇌ Ursodeoxycholate [cytosol] + S-glutathionyl-ethacrynic-acid [extracellular space] + Bicarbonate [extracellular space]
   MetaNetX MNXR106074

109. Resistance-Nodulation-Cell Division (RND) TCDB:2.A.60.1.14
   Ursodeoxycholate [extracellular space] + Reduced glutathione [cytosol] + Bicarbonate [cytosol] ⇌ Ursodeoxycholate [cytosol] + Reduced glutathione [extracellular space] + Bicarbonate [extracellular space]
   MetaNetX MNXR106043

110. Resistance-Nodulation-Cell Division (RND) TCDB:2.A.60.1.14
   Reduced glutathione [cytosol] + Bicarbonate [cytosol] + L-Thyroxine [extracellular space] ⇌ Reduced glutathione [extracellular space] + Bicarbonate [extracellular space] + L-Thyroxine [cytosol]
   MetaNetX MNXR106091

111. Resistance-Nodulation-Cell Division (RND) TCDB:2.A.60.1.14
   Reduced glutathione [cytosol] + Bicarbonate [cytosol] + Triiodothyronine [extracellular space] ⇌ Reduced glutathione [extracellular space] + Bicarbonate [extracellular space] + Triiodothyronine [cytosol]
   MetaNetX MNXR106092

112. Resistance-Nodulation-Cell Division (RND) TCDB:2.A.60.1.14
   Tauroursodeoxycholate [extracellular space] + Reduced glutathione [cytosol] + Bicarbonate [cytosol] ⇌ Tauroursodeoxycholate [cytosol] + Reduced glutathione [extracellular space] + Bicarbonate [extracellular space]
   MetaNetX MNXR106044

113. Resistance-Nodulation-Cell Division (RND) TCDB:2.A.60.1.14
   Tauroursodeoxycholate [extracellular space] + Glutathionyl-leuc4 [cytosol] + Bicarbonate [cytosol] ⇌ Tauroursodeoxycholate [cytosol] + Glutathionyl-leuc4 [extracellular space] + Bicarbonate [extracellular space]
   MetaNetX MNXR106075

114. Resistance-Nodulation-Cell Division (RND) TCDB:2.A.60.1.14
   Tauroursodeoxycholate [extracellular space] + S-glutathionyl-2-4-dinitrobenzene [cytosol] + Bicarbonate [cytosol] ⇌ Tauroursodeoxycholate [cytosol] + S-glutathionyl-2-4-dinitrobenzene [extracellular space] + Bicarbonate [extracellular space]
   MetaNetX MNXR106076

115. Resistance-Nodulation-Cell Division (RND) TCDB:2.A.60.1.14
   Tauroursodeoxycholate [extracellular space] + S-glutathionyl-ethacrynic-acid [cytosol] + Bicarbonate [cytosol] ⇌ Tauroursodeoxycholate [cytosol] + S-glutathionyl-ethacrynic-acid [extracellular space] + Bicarbonate [extracellular space]
   MetaNetX MNXR106077

116. Resistance-Nodulation-Cell Division (RND) TCDB:2.A.60.1.14
   Glycoursodeoxycholate [extracellular space] + S-glutathionyl-ethacrynic-acid [cytosol] + Bicarbonate [cytosol] ⇌ Glycoursodeoxycholate [cytosol] + S-glutathionyl-ethacrynic-acid [extracellular space] + Bicarbonate [extracellular space]
   MetaNetX MNXR106080

117. Resistance-Nodulation-Cell Division (RND) TCDB:2.A.60.1.14
   Glycoursodeoxycholate [extracellular space] + Glutathionyl-leuc4 [cytosol] + Bicarbonate [cytosol] ⇌ Glycoursodeoxycholate [cytosol] + Glutathionyl-leuc4 [extracellular space] + Bicarbonate [extracellular space]
   MetaNetX MNXR106078

118. Resistance-Nodulation-Cell Division (RND) TCDB:2.A.60.1.14
   Glycoursodeoxycholate [extracellular space] + S-glutathionyl-2-4-dinitrobenzene [cytosol] + Bicarbonate [cytosol] ⇌ Glycoursodeoxycholate [cytosol] + S-glutathionyl-2-4-dinitrobenzene [extracellular space] + Bicarbonate [extracellular space]
   MetaNetX MNXR106079

119. Resistance-Nodulation-Cell Division (RND) TCDB:2.A.60.1.14
   Glycoursodeoxycholate [extracellular space] + Reduced glutathione [cytosol] + Bicarbonate [cytosol] ⇌ Glycoursodeoxycholate [cytosol] + Reduced glutathione [extracellular space] + Bicarbonate [extracellular space]
   MetaNetX MNXR106045

120. Resistance-Nodulation-Cell Division (RND) TCDB:2.A.60.1.14
   Reverse-triiodthyronine [extracellular space] + Reduced glutathione [cytosol] + Bicarbonate [cytosol] ⇌ Reverse-triiodthyronine [cytosol] + Reduced glutathione [extracellular space] + Bicarbonate [extracellular space]
   MetaNetX MNXR106093

121. Resistance-Nodulation-Cell Division (RND) TCDB:2.A.60.1.14
   Reverse-triiodthyronine [extracellular space] + Glutathionyl-leuc4 [cytosol] + Bicarbonate [cytosol] ⇌ Reverse-triiodthyronine [cytosol] + Glutathionyl-leuc4 [extracellular space] + Bicarbonate [extracellular space]
   MetaNetX MNXR106109

122. Resistance-Nodulation-Cell Division (RND) TCDB:2.A.60.1.14
   Reverse-triiodthyronine [extracellular space] + S-glutathionyl-2-4-dinitrobenzene [cytosol] + Bicarbonate [cytosol] ⇌ Reverse-triiodthyronine [cytosol] + S-glutathionyl-2-4-dinitrobenzene [extracellular space] + Bicarbonate [extracellular space]
   MetaNetX MNXR106110

123. Resistance-Nodulation-Cell Division (RND) TCDB:2.A.60.1.14
   Reverse-triiodthyronine [extracellular space] + S-glutathionyl-ethacrynic-acid [cytosol] + Bicarbonate [cytosol] ⇌ Reverse-triiodthyronine [cytosol] + S-glutathionyl-ethacrynic-acid [extracellular space] + Bicarbonate [extracellular space]
   MetaNetX MNXR106111

124. Organic anion transporter 5 Utilized transport
   Reverse-triiodthyronine [extracellular space] ⇌ Reverse-triiodthyronine [cytosol]
   MetaNetX MNXR106237

125. Resistance-Nodulation-Cell Division (RND) TCDB:2.A.60.1.14
   Sulfoglycolithocholate(2-) [extracellular space] + S-glutathionyl-ethacrynic-acid [cytosol] + Bicarbonate [cytosol] ⇌ Sulfoglycolithocholate(2-) [cytosol] + S-glutathionyl-ethacrynic-acid [extracellular space] + Bicarbonate [extracellular space]
   MetaNetX MNXR106083

126. Resistance-Nodulation-Cell Division (RND) TCDB:2.A.60.1.14
   Sulfoglycolithocholate(2-) [extracellular space] + Glutathionyl-leuc4 [cytosol] + Bicarbonate [cytosol] ⇌ Sulfoglycolithocholate(2-) [cytosol] + Glutathionyl-leuc4 [extracellular space] + Bicarbonate [extracellular space]
   MetaNetX MNXR106081

127. Resistance-Nodulation-Cell Division (RND) TCDB:2.A.60.1.14
   Sulfoglycolithocholate(2-) [extracellular space] + S-glutathionyl-2-4-dinitrobenzene [cytosol] + Bicarbonate [cytosol] ⇌ Sulfoglycolithocholate(2-) [cytosol] + S-glutathionyl-2-4-dinitrobenzene [extracellular space] + Bicarbonate [extracellular space]
   MetaNetX MNXR106082

128. Resistance-Nodulation-Cell Division (RND) TCDB:2.A.60.1.14
   Sulfoglycolithocholate(2-) [extracellular space] + Reduced glutathione [cytosol] + Bicarbonate [cytosol] ⇌ Sulfoglycolithocholate(2-) [cytosol] + Reduced glutathione [extracellular space] + Bicarbonate [extracellular space]
   MetaNetX MNXR106046

129. Resistance-Nodulation-Cell Division (RND) TCDB:2.A.60.1.14
   Reduced glutathione [cytosol] + Bicarbonate [cytosol] + Prostaglandin E2 [extracellular space] ⇌ Reduced glutathione [extracellular space] + Bicarbonate [extracellular space] + Prostaglandin E2 [cytosol]
   MetaNetX MNXR106094

130. Resistance-Nodulation-Cell Division (RND) TCDB:2.A.60.1.5
   Reduced glutathione [cytosol] + Bicarbonate [cytosol] + Leukotriene C4 ER [extracellular space] ⇌ Reduced glutathione [extracellular space] + Bicarbonate [extracellular space] + Leukotriene C4 ER [cytosol]
   MetaNetX MNXR106095

131. Resistance-Nodulation-Cell Division (RND) TCDB:2.A.60.1.5
   Thromboxane-b2 [extracellular space] + Reduced glutathione [cytosol] + Bicarbonate [cytosol] ⇌ Thromboxane-b2 [cytosol] + Reduced glutathione [extracellular space] + Bicarbonate [extracellular space]
   MetaNetX MNXR106097

132. Resistance-Nodulation-Cell Division (RND) TCDB:2.A.60.1.5
   Thromboxane-b2 [extracellular space] + Glutathionyl-leuc4 [cytosol] + Bicarbonate [cytosol] ⇌ Thromboxane-b2 [cytosol] + Glutathionyl-leuc4 [extracellular space] + Bicarbonate [extracellular space]
   MetaNetX MNXR106136

133. Resistance-Nodulation-Cell Division (RND) TCDB:2.A.60.1.5
   Thromboxane-b2 [extracellular space] + S-glutathionyl-2-4-dinitrobenzene [cytosol] + Bicarbonate [cytosol] ⇌ Thromboxane-b2 [cytosol] + S-glutathionyl-2-4-dinitrobenzene [extracellular space] + Bicarbonate [extracellular space]
   MetaNetX MNXR106137

134. Resistance-Nodulation-Cell Division (RND) TCDB:2.A.60.1.5
   Thromboxane-b2 [extracellular space] + S-glutathionyl-ethacrynic-acid [cytosol] + Bicarbonate [cytosol] ⇌ Thromboxane-b2 [cytosol] + S-glutathionyl-ethacrynic-acid [extracellular space] + Bicarbonate [extracellular space]
   MetaNetX MNXR106138

135. Organic anion transporter 5 Utilized transport
   Thromboxane-b2 [extracellular space] ⇌ Thromboxane-b2 [cytosol]
   Rhea 50993, 50992; MetaNetX MNXR106236

136. Resistance-Nodulation-Cell Division (RND) TCDB:2.A.60.1.14
   2-[(4R)-4-[(1S,2S,5R,7R,10R,11S,14R,15R)-2,15-dimethyl-5-(sulfonatooxy)tetracyclo[8.7.0.0^{2,7}.0^{11,15}]heptadecan-14-yl]pentanamido]ethane-1-sulfonate [extracellular space] + S-glutathionyl-ethacrynic-acid [cytosol] + Bicarbonate [cytosol] ⇌ 2-[(4R)-4-[(1S,2S,5R,7R,10R,11S,14R,15R)-2,15-dimethyl-5-(sulfonatooxy)tetracyclo[8.7.0.0^{2,7}.0^{11,15}]heptadecan-14-yl]pentanamido]ethane-1-sulfonate [cytosol] + S-glutathionyl-ethacrynic-acid [extracellular space] + Bicarbonate [extracellular space]
   MetaNetX MNXR106086

137. Resistance-Nodulation-Cell Division (RND) TCDB:2.A.60.1.14
   2-[(4R)-4-[(1S,2S,5R,7R,10R,11S,14R,15R)-2,15-dimethyl-5-(sulfonatooxy)tetracyclo[8.7.0.0^{2,7}.0^{11,15}]heptadecan-14-yl]pentanamido]ethane-1-sulfonate [extracellular space] + Glutathionyl-leuc4 [cytosol] + Bicarbonate [cytosol] ⇌ 2-[(4R)-4-[(1S,2S,5R,7R,10R,11S,14R,15R)-2,15-dimethyl-5-(sulfonatooxy)tetracyclo[8.7.0.0^{2,7}.0^{11,15}]heptadecan-14-yl]pentanamido]ethane-1-sulfonate [cytosol] + Glutathionyl-leuc4 [extracellular space] + Bicarbonate [extracellular space]
   MetaNetX MNXR106084

138. Resistance-Nodulation-Cell Division (RND) TCDB:2.A.60.1.14
   2-[(4R)-4-[(1S,2S,5R,7R,10R,11S,14R,15R)-2,15-dimethyl-5-(sulfonatooxy)tetracyclo[8.7.0.0^{2,7}.0^{11,15}]heptadecan-14-yl]pentanamido]ethane-1-sulfonate [extracellular space] + S-glutathionyl-2-4-dinitrobenzene [cytosol] + Bicarbonate [cytosol] ⇌ 2-[(4R)-4-[(1S,2S,5R,7R,10R,11S,14R,15R)-2,15-dimethyl-5-(sulfonatooxy)tetracyclo[8.7.0.0^{2,7}.0^{11,15}]heptadecan-14-yl]pentanamido]ethane-1-sulfonate [cytosol] + S-glutathionyl-2-4-dinitrobenzene [extracellular space] + Bicarbonate [extracellular space]
   MetaNetX MNXR106085

139. Resistance-Nodulation-Cell Division (RND) TCDB:2.A.60.1.14
   2-[(4R)-4-[(1S,2S,5R,7R,10R,11S,14R,15R)-2,15-dimethyl-5-(sulfonatooxy)tetracyclo[8.7.0.0^{2,7}.0^{11,15}]heptadecan-14-yl]pentanamido]ethane-1-sulfonate [extracellular space] + Reduced glutathione [cytosol] + Bicarbonate [cytosol] ⇌ 2-[(4R)-4-[(1S,2S,5R,7R,10R,11S,14R,15R)-2,15-dimethyl-5-(sulfonatooxy)tetracyclo[8.7.0.0^{2,7}.0^{11,15}]heptadecan-14-yl]pentanamido]ethane-1-sulfonate [cytosol] + Reduced glutathione [extracellular space] + Bicarbonate [extracellular space]
   MetaNetX MNXR106047

140. Resistance-Nodulation-Cell Division (RND) TCDB:2.A.60.1.5
   Reduced glutathione [cytosol] + Bicarbonate [cytosol] + Leukotriene E4 cytosol [extracellular space] ⇌ Reduced glutathione [extracellular space] + Bicarbonate [extracellular space] + Leukotriene E4 cytosol [cytosol]
   MetaNetX MNXR106098

Subsystem: TRANSPORT, EXTRACELLULAR